DDB1- and CUL4-associated factor 15 (gene DCAF15, UniProt Q66K64, HMDBP13663)

Organism: Homo sapiens
Specific function: Substrate-recognition component of the DCX(DCAF15) complex, a cullin-4-RING E3 ubiquitin-protein ligase complex that mediates ubiquitination and degradation of target proteins (PubMed:16949367, PubMed:31452512). The DCX(DCAF15) complex acts as a regulator of the natural killer (NK) cells effector functions, possibly by mediating ubiquitination and degradation of cohesin subunits SMC1A and SMC3 (PubMed:31452512). May play a role in the activation of antigen-presenting cells (APC) and their interaction with NK cells (PubMed:31452512).Binding of aryl sulfonamide anticancer drugs, such as indisulam (E7070) or E7820, change the substrate specificity of the DCX(DCAF15) complex, leading to promote ubiquitination and degradation of splicing factor RBM39 (PubMed:28437394, PubMed:28302793, PubMed:31693891, PubMed:31452512). RBM39 degradation results in splicing defects and death in cancer cell lines (PubMed:28437394, PubMed:28302793, PubMed:31693891). Aryl sulfonamide anticancer drugs change the substrate specificity of DCAF15 by acting as a molecular glue that promotes binding between DCAF15 and weak affinity interactor RBM39 (PubMed:31686031, PubMed:31819272). Aryl sulfonamide anticancer drugs also promote ubiquitination and degradation of RBM23 and PRPF39 (PubMed:31693891, PubMed:31626998, PubMed:31686031).
Domains: DCAF15_WD40 (PF14939)

Pathways
protein ubiquitination

Associated metabolites
Indisulam

Gene Ontology
Biological process: immune system process; protein ubiquitination; protein polyubiquitination; regulation of natural killer cell activation
Cellular component: Cul4-RING E3 ubiquitin ligase complex
Molecular function: small molecule binding; metal ion binding

References
PMID 14702039, PMID 15489334, PMID 18669648, PMID 16949367, PMID 22814378, PMID 23186163, PMID 21406692, PMID 28437394, PMID 28302793, PMID 28546157, PMID 31693891, PMID 31452512, PMID 31626998, PMID 31686031, PMID 31819272, PMID 31693911